A biochemical reaction

[Equation]
(R)-Limonene + NADH + Oxygen + H+ <=> Limonene-1,2-epoxide + NAD+ + H2O

[Compounds]
- H2O (C00001, H2O)
- NAD+ (C00003, C21H28N7O14P2)
- NADH (C00004, C21H29N7O14P2)
- Oxygen (C00007, O2)
- H+ (C00080, H)
- (R)-Limonene (C06099, C10H16)
- Limonene-1,2-epoxide (C07271, C10H16O)

[Substrate-product pairs]
- NAD+ / NADH (RC00001)
- (R)-Limonene / Limonene-1,2-epoxide (RC01506)

[Pathways]
- Limonene degradation (map00903)
- Microbial metabolism in diverse environments (map01120)

Name of this reaction: limonene 1,2-monooxygenase
KEGG reaction R06398

[Enzymes]
- limonene 1,2-monooxygenase (EC 1.14.13.107)

[Orthologs]
- limonene 1,2-monooxygenase (limB, K14733)

[Cross-references]
- RHEA: 26096
